hsa-miR-574-3p
Organism: Homo sapiens
Identifier: MIMAT0003239

Regulation collected from pathway and interaction resources:
SMAD4 (SMAD family member 4) induces transcription of hsa-miR-574-3p [TransmiR; PMID 28042090]
SOX9 (Transcription factor SOX-9) induces transcription of hsa-miR-574-3p [TransmiR; PMID 23626837]